Relations of Homo sapiens retinal in Recon X, through Pathway Commons
These relations were computed from reaction records, so a cited paper may support only one of the underlying steps.

retinal is produced from 11-cis-retinal [PMID 1503811]; 13-cis-retinal [PMID 9647871]; 9-cis-retinoate [PMID 10559215, 11007799, 11279029]; all-trans-retinoate [PMID 1503811]; all-trans-retinol [PMID 1503811, 7836368, 9115228, 12226107, 12372410, 12435598 and 2 more]; beta-carotene [PMID 1503811, 10799297, 11401432]; retinol [PMID 1503811, 10329026, 12226107, 12372410, 12407145, 12534290 and 2 more].
retinal is used to produce 11-cis-retinal [PMID 1503811]; 13-cis-retinal [PMID 9647871]; 4-OH-Retinal [PMID 9647871]; 9-cis-retinoate [PMID 10559215, 11007799, 11279029]; all-trans-retinoate [PMID 1503811]; all-trans-retinol [PMID 1503811, 7836368, 9115228, 12226107, 12372410, 12435598 and 2 more]; retinol [PMID 1503811, 10329026, 12226107, 12372410, 12407145, 12534290 and 2 more].